FEZ1: innate immunity interactions
Curated in InnateDB. Organism: Homo sapiens.

- FEZ1 physically interacts with NEK1 (physical interaction). two hybrid, PMID 14690447; pull down, PMID 14690447